Critical Kinase Cascade in Neurological Disorders: PI 3-K, Akt, and mTOR
A Critical Kinase Cascade in Neurological Disorders: PI 3-K, Akt, and mTOR. Zhao Zhong Chong, et al. Future Neurol. ;7(6):733-748. PMC3491909, Figure 1

Growth factors can activate mTOR signaling through phosphoinositide 3 kinase (PI 3-K) and Akt mediated pathways. Growth factors can stimulate PI 3-K activation and promote the production of phosphatidylinositide (3,4)-biphosphate (PI-3, 4-P2) and phosphatidylinositide (3,4,5)-triphosphate (PI-3, 4, 5-P3) resulting in the recruitment of Akt to the plasma membrane and subsequent activation by phosphoinositide dependent kinase 1 (PDK1) and PDK2. Akt activity can be inhibited by several entities that include the phosphatase and tensin homolog deleted from chromosome 10 (PTEN) (specifically dephosphorylates PI-3, 4, 5-P2 and PI-3, 4, 5-P3 at the D3 position), SH2 domain-containing inositol phosphatase (SHIP), and carboxyl-terminal modulator protein (CTMP). In contrast, Akt can be activated by T cell leukemia/lymphoma 1(TCL1) and 90 kDa heat shock protein (Hsp90) which can inhibit protein phosphatase 2A (PP2A). Once active, Akt can result in the activation of mTORC1 through a series of signaling pathway. Akt functions as a key upstream kinase that mediates the phosphorylation of TSC2, resulting in the destabilization of TSC2 and disruption of its interaction with TSC1. Akt also may activate mTORC1 through I-kappaB kinase (IKK). IKKα regulates mTORC1 activity through associating with Raptor and IKKβ can physically interact with and phosphorylate TSC1 resulting in the suppression of TSC1 and the activation of mTORC1. In addition, Akt can directly phosphorylate proline rich Akt substrate 40 kDa (PRAS40) and reduce its binding to regulatory associated protein of mTOR (Raptor) and release mTORC1 from the suppression by PRAS40. Upon activation, mTORC1 phosphorylates its two major downstream targets p70 ribosome S6 kinase (p70S6K) and eukaryotic initiation factor 4E-binding protein 1 (4EBP1) to promote protein synthesis, increase cell survival, and prevent autophagy. This can be reversed by rapamycin. mTORC2 activation also can occur through mTORC1. Activation of p70S6K results in the phosphorylation of Rictor and downregulation of mTORC2 activity. However, TSC1/TSC2 can activate mTORC2 but inhibit mTORC1. mTORC2 regulates actin skeleton organization, apoptosis, cell survival, and ion transport through Akt, protein kinase C alpha (PKCα), and serum- and glucocorticoid-induced protein kinase 1 (SGK1).

Text mining of the figure suggests these Homo sapiens genes: PDK1, PDK2, PTEN, TSC2, TSC1, DEPTOR, RICTOR, MTOR, MLST8, RHEB, SGK1, PI3
